PLK3 signaling events
Signed pathway graph from NCI-PID. Organism: Homo sapiens.

- ATM activates or gives rise to (+) PLK3
- DNA damage activates or gives rise to (+) PLK3
- PLK3 activates or gives rise to (+) TP53; CDC25C; CHEK2
- PLK3 activates transcription of (+) CCNE1
- G1 phase of mitotic cell cycle activates transcription of (+) CCNE1
- prophase activates or gives rise to (+) CDC25C

Genes (6): ATM, CCNE1, CDC25C, CHEK2, PLK3, TP53